Type: synthetic organic

Targets:
1. Acetyl-CoA carboxylase 1 [ACACA] (inhibitor, inhibition; pIC50 6.4; human; PMID 16973360)
2. Acetyl-CoA carboxylase 1 [Acaca] (inhibitor, inhibition; pIC50 7.3; rat; PMID 19853443)
3. Acetyl-CoA carboxylase 2 [Acacb] (inhibitor, inhibition; pIC50 7.2; rat; PMID 19853443)
4. Acetyl-CoA carboxylase 2 [ACACB] (inhibitor, inhibition; pIC50 7.4; human; PMID 16973360)

Ligand: CP-640186